2-dehydro-3-deoxyphosphooctonate aldolase (gene KDSA, UniProt A7H4Z3, HMDBP13796); also called 3-deoxy-D-manno-octulosonic acid 8-phosphate synthase, KDO-8-phosphate synthase, Phospho-2-dehydro-3-deoxyoctonate aldolase, KDO 8-P synthase, KDOPS

Organism: Campylobacter jejuni subsp. doylei 269.97
EC: 2.5.1.55
Domains: DAHP_synth_1 (PF00793)

Associated metabolites:
Lipopolysaccharide

Pathways:
3-deoxy-D-manno-octulosonate biosynthesis; Lipopolysaccharide biosynthesis (map00540)

Gene Ontology:
Biological process: keto-3-deoxy-D-manno-octulosonic acid biosynthetic process
Cellular component: cytoplasm
Molecular function: 3-deoxy-8-phosphooctulonate synthase activity